Zdhhc7, zinc finger, DHHC-type containing 7 (Rattus norvegicus)

Lipid-related gene in the LIPID MAPS Proteome Database (LMP012926). Gene ID 170906. UniProt Q923G5.

Synonyms: Serz1; Serz-1;
Alternate names: palmitoyltransferase ZDHHC7; DHHC-7; putative zinc finger protein SERZ-1; zinc finger, DHHC domain containing 7; zinc finger DHHC domain-containing protein 7; membrane-associated DHHC7 zinc finger protein; sertoli cell gene with a zinc finger domain protein;
Map Location: 19q12
EC Number: 2.3.1.225
Summary: a zinc finger protein; may have a role in sertoli cell differentiation [RGD, Feb 2006]
Catalytic Activity: Palmitoyl-CoA + [protein]-L-cysteine = [protein]-S-palmitoyl-L-cysteine + CoA.
Function: Palmitoyltransferase with broad specificity. Palmitoylates SNAP25 and DLG4/PSD95. May palmitoylate GABA receptors on their gamma subunit (GABRG1, GABRG2 and GABRG3) and thereby regulate their synaptic clustering and/or cell surface stability (By similarity). Palmitoylates sex steroid hormone receptors, including ESR1, PGR and AR, thereby regulating their targeting to the plasma membrane. This affects rapid intracellular signaling by sex hormones via ERK and AKT kinases and the generation of cAMP, but does not affect that mediated by their nuclear receptors (By similarity). May play a role in follicle stimulation hormone (FSH) activation of testicular Sertoli cells
Similarity: Belongs to the DHHC palmitoyltransferase family
Similarity: Contains 1 DHHC-type zinc finger
Subcellular Location: Membrane ; Multi-pass membrane protein {ECO:0000305}. Golgi apparatus .
Tissue Specificity: Widely expressed. Present in Sertoli cells (at protein level)
GO function: protein-cysteine S-palmitoyltransferase activity (IEA); zinc ion binding (IEA)
GO process: peptidyl-L-cysteine S-palmitoylation (ISS)
GO component: Golgi apparatus (ISS); integral component of membrane (IEA)
Domains: Zinc finger, DHHC-type, palmitoyltransferase